Organism: Homo sapiens
Category: Drug Action

Compounds and other labels in the diagram:
Methazolamide

Pathway: Methazolamide Drug Metabolism Action Pathway (PW144815)